Man1a (MGI:MGI:104677)
Organism: Mus musculus
Type: Gene Ontology causal activity model

Other statements:
- Man1a (located in Golgi membrane) [PMID 11042173]